Reactions with no subsystem in Piscirickettsia salmonis (part 2 of 2)
Subsystem of Fuentealb2016 - Genome-scale metabolic reconstruction (iPF215) of Piscirickettsia salmonis LF-89 (BioModels MODEL1610250000), a genome-scale metabolic model of Piscirickettsia salmonis. It holds 264 reactions.

- NAD + Ethanol (cpd00363_c0_c) <-> Acetaldehyde + H+ (cpd00067_c0_c) + NADH in the cytoplasm. Ethanol:NAD+ oxidoreductase (EC 1.1.1.1, 1.1.1.71), no gene assigned.
- H+ (cpd00067_c0_c) + NADPH + trdox <-> NADP + trdrd in the cytoplasm. TRDR (EC 1.6.4.5, 1.8.1.9), no gene assigned.
- ADP (cpd00008_c0_c) + trdrd <-> dADP + trdox + H2O (cpd00001_c0_c) in the cytoplasm. Ribonucleotide reductase: ADP (EC 1.17.4.1), no gene assigned.
- GMP + dATP <-> GDP + dADP in the cytoplasm. guanylate kinase (GMP:dATP), no gene assigned.
- dADP + ATP <-> ADP (cpd00008_c0_c) + dATP in the cytoplasm. ATP:nucleoside-diphosphate phosphatransferase (EC 2.7.4.6), no gene assigned.
- dAMP + ATP <-> ADP (cpd00008_c0_c) + dADP in the cytoplasm. ATP:AMP phosphotransferase (EC 2.7.4.11, 2.7.4.3), no gene assigned.
- trdox + H2O (cpd00001_c0_c) + dCDP <-> trdrd + CDP in the cytoplasm. 2'-Deoxycytidine diphosphate:oxidized-thioredoxin 2'-oxidoreductase (EC 1.17.4.1), no gene assigned.
- UDP + trdrd -> dUDP + trdox + H2O (cpd00001_c0_c) in the cytoplasm. 2'-Deoxyuridine 5'-diphosphate:oxidized-thioredoxin (EC 1.17.4.1), no gene assigned.
- dUDP + ATP <-> ADP (cpd00008_c0_c) + dUTP in the cytoplasm. ATP:nucleoside-diphosphate phosphatransferase (EC 2.7.4.6), no gene assigned.
- GDP + trdrd <-> trdox + H2O (cpd00001_c0_c) + dGDP in the cytoplasm. Ribonucleotide reductase: GDP (EC 1.17.4.1), no gene assigned.
- H+ (cpd00067_c0_c) + 3-Deoxy-D-manno-octulosonate8-phosphate + Phosphate (cpd00009_c0_c) <-> D-Arabinose5-phosphate + H2O (cpd00001_c0_c) + Phosphoenolpyruvate in the cytoplasm. 2-Dehydro-3-deoxy-D-octonate-8-phosphate (EC 2.5.1.55, 4.1.2.16), no gene assigned.
- ADP (cpd00008_c0_c) + Phosphoenolpyruvate -> Pyruvate + ATP in the cytoplasm. ATP:pyruvate O2-phosphotransferase (EC 2.7.1.40), no gene assigned.
- 4-Hydroxybenzoate + Pyruvate <-> Chorismate in the cytoplasm. chorismate pyruvate-lyase (4-hydroxybenzoate-forming) (EC 4.1.3.40), no gene assigned.
- Chorismate <-> Isochorismate in the cytoplasm. Chorismate hydroxymutase (EC 5.4.4.2, 5.4.99.6), no gene assigned.
- CO2 (cpd00011_c0_c) + H2O (cpd00001_c0_c) + Phosphoenolpyruvate -> 2 H+ (cpd00067_c0_c) + Oxaloacetate + Phosphate (cpd00009_c0_c) in the cytoplasm. Orthophosphate:oxaloacetate carboxyl-lyase (phosphorylating) (EC 4.1.1.31), no gene assigned.
- H2O (cpd00001_c0_c) + 3-Deoxy-D-manno-octulosonate8-phosphate <-> H+ (cpd00067_c0_c) + KDO + Phosphate (cpd00009_c0_c) in the cytoplasm. 3-Deoxy-D-manno-octulosonate-8-phosphate 8-phosphohydrolase (EC 3.1.3.45), no gene assigned.
- L-Methionine (cpd00060_c0_c) + H2O (cpd00001_c0_c) + ATP <-> S-Adenosyl-L-methionine + PPi (cpd00012_c0_c) + Phosphate (cpd00009_c0_c) in the cytoplasm. ATP:L-methione S-adenosyltransferase (EC 2.5.1.6), no gene assigned.
- Quinolinate + H+ (cpd00067_c0_c) + 2 H2O (cpd00001_c0_c) + Phosphate (cpd00009_c0_c) <-> Glycerone-phosphate + Iminoaspartate in the cytoplasm. quinolinate synthase (EC 2.5.1.72), no gene assigned.
- Glyceraldehyde3-phosphate <-> Glycerone-phosphate in the cytoplasm. D-Glyceraldehyde-3-phosphate ketol-isomerase (EC 5.3.1.1), no gene assigned.
- H2O (cpd00001_c0_c) + dAMP <-> H+ (cpd00067_c0_c) + Deoxyadenosine + Phosphate (cpd00009_c0_c) in the cytoplasm. 2'-Deoxyadenosine 5'-monophosphate phosphohydrolase (EC 3.1.3.5), no gene assigned.
- NAD + Decanoyl-ACP <-> H+ (cpd00067_c0_c) + (2E)-Decenoyl-[acp] + NADH in the cytoplasm. Decanoyl-[acyl-carrier protein]:malonyl-CoA (EC 1.3.1.9, 2.3.1.86), no gene assigned.
- NAD + Butyryl-ACP <-> H+ (cpd00067_c0_c) + NADH + But-2-enoyl-[acyl-carrier protein] in the cytoplasm. Butyryl-[acyl-carrier protein]:malonyl-CoA (EC 1.3.1.9, 2.3.1.86), no gene assigned.
- NADP + (R)-3-Hydroxybutanoyl-[acyl-carrier protein] <-> H+ (cpd00067_c0_c) + NADPH + Acetoacetyl-ACP in the cytoplasm. (3R)-3-Hydroxybutanoyl-[acyl-carrier protein]:NADP+ oxidoreductase (EC 1.1.1.100, 2.3.1.85, 2.3.1.86), no gene assigned.
- 1,2-dihexadecanoyl-sn-glycerol 3-phosphate + H2O (cpd00001_c0_c) <-> H+ (cpd00067_c0_c) + Palmitate + 1-hexadecanoyl-sn-glycerol 3-phosphate in the cytoplasm. Phospholipase A2 (phosphatidate, n-C16:0) (periplasm) (EC 3.1.1.4), no gene assigned.
- NAD + Hexanoyl-ACP <-> H+ (cpd00067_c0_c) + NADH + (2E)-Hexenoyl-[acp] in the cytoplasm. Hexanoyl-[acyl-carrier protein]:malonyl-CoA (EC 1.3.1.9, 2.3.1.86), no gene assigned.
- H2O (cpd00001_c0_c) + Formamidopyrimidine nucleoside triphosphate <-> H+ (cpd00067_c0_c) + Formate + 2,5-Diaminopyrimidine nucleoside triphosphate in the cytoplasm. Formamidopyrimidine nucleoside triphosphate 7,8-8,9-dihydrolase (EC 3.5.4.16), no gene assigned.
- H+ (cpd00067_c0_c) + NADPH + UDP-N-acetylglucosamine enolpyruvate -> NADP + UDP-MurNAc in the cytoplasm. UDP-N-acetylmuramate:NADP+ oxidoreductase (EC 1.1.1.158, 1.3.1.98), no gene assigned.
- H+ (cpd00067_c0_c) + Na+ <-> Na+ (cpd00971_c0_c) + H+ in the cytoplasm. Proton sodium antiport, no gene assigned.
- Na+ + PAN <-> PAN (cpd00644_c0_c) + Na+ (cpd00971_c0_c) in the cytoplasm. Pantothenate sodium symporter, no gene assigned.
- H+ (cpd00067_c0_c) + Triphosphate + AMP <-> ADP (cpd00008_c0_c) + PPi (cpd00012_c0_c) in the cytoplasm. adenylate kinase (Inorganic triphosphate), no gene assigned.
- ABEE + 2-Amino-4-hydroxy-6-hydroxymethyl-7-8-dihydropteridinediphosphate <-> Dihydropteroate + PPi (cpd00012_c0_c) in the cytoplasm. 2-Amino-4-hydroxy-6-hydroxymethyl-7,8-dihydropteridine- (EC 2.5.1.15), no gene assigned.
- 1,2-dioctadecanoyl-sn-glycerol 3-phosphate + CTP <-> CDP-1,2-dioctadecanoylglycerol + PPi (cpd00012_c0_c) in the cytoplasm. CDP-diacylglycerol synthetase (n-C18:0) (EC 2.7.7.41), no gene assigned.
- UTP + Glucose-1-phosphate <-> PPi (cpd00012_c0_c) + UDP-glucose in the cytoplasm. UTP:alpha-D-glucose-1-phosphate uridylyltransferase (EC 2.7.7.9), no gene assigned.
- UDP-glucose <-> UDP-galactose in the cytoplasm. UDPglucose 4-epimerase (EC 5.1.3.2), no gene assigned.
- glucosyl-galactosyl-glucosyl-inner core oligosaccharide lipid A + UDP-glucose <-> glucosyl-glucosyl-galactosyl-glucosyl-inner core oligosaccharide lipid A + UDP in the cytoplasm. glucosyltransferase III (LPS core synthesis), no gene assigned.
- glucosyl-glucosyl-galactosyl-glucosyl-inner core oligosaccharide lipid A + ADP-L-glycero-D-manno-heptose <-> ADP (cpd00008_c0_c) + core oligosaccharide lipid A in the cytoplasm. heptosyltransferase IV (LPS core synthesis), no gene assigned.
- UDP-glucose + inner core oligosaccharide lipid A <-> UDP + glucosyl-inner core oligosaccharide lipid A in the cytoplasm. glucosyltransferase I (LPS core synthesis), no gene assigned.
- glucosyl-inner core oligosaccharide lipid A + UDP-glucose <-> UDP + galactosyl-glucosyl-inner core oligosaccharide lipid A in the cytoplasm. galactosyltransferase I (LPS core synthesis), no gene assigned.
- galactosyl-glucosyl-inner core oligosaccharide lipid A + UDP-glucose <-> glucosyl-galactosyl-glucosyl-inner core oligosaccharide lipid A + UDP in the cytoplasm. glucosyltransferase II (LPS core synthesis), no gene assigned.
- ABEE + 6-hydroxymethyl dihydropterin <-> Dihydropteroate + H2O (cpd00001_c0_c) in the cytoplasm. 2-Amino-4-hydroxy-6-hydroxymethyl-7,8-dihydropteridine:4- (EC 2.5.1.15), no gene assigned.
- H+ (cpd00067_c0_c) + NADPH + Dihydrofolate <-> NADP + Tetrahydrofolate in the cytoplasm. ciclo folato, no gene assigned.
- Glycine + H2O (cpd00001_c0_c) + 5-10-Methylenetetrahydrofolate <-> L-Serine + Tetrahydrofolate in the cytoplasm. 5,10-Methylenetetrahydrofolate:glycine hydroxymethyltransferase (EC 2.1.2.1), no gene assigned.
- L-Serine + indol <-> L-Tryptophan + H2O (cpd00001_c0_c) in the cytoplasm. L-Serine hydro-lyase (adding indoleglycerol-phosphate) (EC 4.2.1.122, 4.2.1.20), no gene assigned.
- L-Serine + Indoleglycerol phosphate <-> L-Tryptophan + Glyceraldehyde3-phosphate + H2O (cpd00001_c0_c) in the cytoplasm. L-Serine hydro-lyase (adding indoleglycerol-phosphate) (EC 4.2.1.20), no gene assigned.
- Indoleglycerol phosphate <-> indol + Glyceraldehyde3-phosphate in the cytoplasm. (1S,2R)-1-C-(indol-3-yl)glycerol 3-phosphate (EC 4.1.2.8, 4.2.1.20), no gene assigned.
- Acetaldehyde + Glyceraldehyde3-phosphate -> deoxyribose-5-phosphate in the cytoplasm. sintesis deoxi ribosa, no gene assigned.
- AICAR + 10-Formyltetrahydrofolate <-> FAICAR + Tetrahydrofolate in the cytoplasm. 10-Formyltetrahydrofolate:5'-phosphoribosyl-5-amino-4- (EC 2.1.2.3), no gene assigned.
- IMP + H2O (cpd00001_c0_c) <-> FAICAR in the cytoplasm. IMP 1,2-hydrolase (decyclizing) (EC 2.1.2.3, 3.5.4.10), no gene assigned.
- NADP + Tetrahydrobiopterin <-> H+ (cpd00067_c0_c) + NADPH + Dihydrobiopterin in the cytoplasm. Pterin biosintesis, no gene assigned.
- 4.5 H+ (cpd00067_c0_c) + NADH + Ubiquinone-8 <-> NAD + Ubiquinol-8 + 3.5 H+ in the cytoplasm. NADH dehydrogenase (ubiquinone-8 & 3.5 protons) (EC 1.6.5.3), no gene assigned.
- 2,5-Diaminopyrimidine nucleoside triphosphate <-> 2,5-Diamino-6-(5'-triphosphoryl-3',4'-trihydroxy-2'-oxopentyl)- amino-4-oxopyrimidine in the cytoplasm. GTP 7,8-8,9-dihydrolase (EC 3.5.4.16), no gene assigned.
- 2,5-Diamino-6-(5'-triphosphoryl-3',4'-trihydroxy-2'-oxopentyl)- amino-4-oxopyrimidine -> H2O (cpd00001_c0_c) + 7,8-Dihydroneopterin 3'-triphosphate in the cytoplasm. 2-Amino-4-hydroxy-6-(erythro-1,2,3-trihydroxypropyl) (EC 3.5.4.16), no gene assigned.
- 7,8-Dihydroneopterin 3'-triphosphate -> H+ (cpd00067_c0_c) + Triphosphate + 6-Pyruvoyl-5,6,7,8-tetrahydropterin in the cytoplasm. Pterin biosintesis, no gene assigned.
- 6-Pyruvoyl-5,6,7,8-tetrahydropterin + NADPH -> NADP + 6-Lactoyl-5,6,7,8-tetrahydropterin in the cytoplasm. Pterin biosintesis, no gene assigned.
- NADPH + 6-Lactoyl-5,6,7,8-tetrahydropterin -> NADP + Tetrahydrobiopterin in the cytoplasm. Pterin biosintesis, no gene assigned.
- D-3-Hydroxyhexanoyl-[acp] <-> H2O (cpd00001_c0_c) + (2E)-Hexenoyl-[acp] in the cytoplasm. (3R)-3-Hydroxybutanoyl-[acyl-carrier-protein] hydro-lyase (EC 2.3.1.85, 2.3.1.86, 4.2.1.58), no gene assigned.
- (R)-3-Hydroxybutanoyl-[acyl-carrier protein] <-> H2O (cpd00001_c0_c) + But-2-enoyl-[acyl-carrier protein] in the cytoplasm. (3R)-3-Hydroxybutanoyl-[acyl-carrier-protein] hydro-lyase (EC 4.2.1.58), no gene assigned.
- (R)-3-Hydroxydecanoyl-[acyl-carrier protein] <-> (2E)-Decenoyl-[acp] + H2O (cpd00001_c0_c) in the cytoplasm. (3R)-3-Hydroxybutanoyl-[acyl-carrier-protein] hydro-lyase (EC 2.3.1.85, 2.3.1.86, 4.2.1.58), no gene assigned.
- 2-Phospho-D-glycerate <-> H2O (cpd00001_c0_c) + Phosphoenolpyruvate in the cytoplasm. 2-Phospho-D-glycerate hydro-lyase (EC 4.2.1.11), no gene assigned.
- D-Arabinose5-phosphate <-> D-Ribulose5-phosphate in the cytoplasm. D-Arabinose-5-phosphate ketol-isomerase (EC 5.3.1.13), no gene assigned.
- L-Threonine (cpd00161_c0_c) <-> Acetaldehyde + Glycine in the cytoplasm. L-Threonine acetaldehyde-lyase (EC 4.1.2.5), no gene assigned.
- H2O (cpd00001_c0_c) + Cys-Gly <-> Glycine + L-Cysteine (cpd00084_c0_c) in the cytoplasm. membrane alanyl aminopeptidase (EC 3.4.11.1, 3.4.11.2, 3.4.11.23), no gene assigned.
- HMA + UDP-N-acetylglucosamine <-> ACP + UDP-3-O-(beta-hydroxymyristoyl)-N-acetylglucosamine in the cytoplasm. (R)-3-Hydroxytetradecanoly-[acyl-carrier-protein]:UDP-N-acetyl- (EC 2.3.1.129), no gene assigned.
- hexadecanoyl-acp + CoA <-> ACP + Palmitoyl-CoA in the cytoplasm. hexadecanoyl-ACP:[acyl-carrier-protein] transferase, no gene assigned.
- Octodecanoyl-ACP + CoA <-> ACP + strcoa in the cytoplasm. stearyl-ACP:[acyl-carrier-protein] transferase (EC 2.3.1.3), no gene assigned.
- Myristoyl-ACP + CoA <-> ACP + Myristoyl-CoA in the cytoplasm. tetradecanoyl-ACP:[acyl-carrier-protein] transferase, no gene assigned.
- 5-Dehydroquinate <-> H2O (cpd00001_c0_c) + 3-Dehydroshikimate in the cytoplasm. 3-Dehydroquinate hydro-lyase (EC 4.2.1.10), no gene assigned.
- R-3-hydroxypalmitoyl-acyl-carrierprotein- <-> H2O (cpd00001_c0_c) + (2E)-Hexadecenoyl-[acp] in the cytoplasm. (3R)-3-Hydroxypalmitoyl-[acyl-carrier-protein] hydro-lyase (EC 2.3.1.85, 2.3.1.86, 4.2.1.61), no gene assigned.
- dTDP-4-oxo-6-deoxy-D-glucose <-> dTDP-4-oxo-L-rhamnose in the cytoplasm. dTDP-4-dehydro-6-deoxy-D-glucose 3,5-epimerase (EC 5.1.3.13), no gene assigned.
- Riboflavin (cpd00220_c0_c) + ATP <-> FMN + ADP (cpd00008_c0_c) in the cytoplasm. ATP:riboflavin 5'-phosphotransferase (EC 2.7.1.26), no gene assigned.
- D-3-Hydroxydodecanoyl-[acp] <-> (2E)-Dodecenoyl-[acp] + H2O (cpd00001_c0_c) in the cytoplasm. (3R)-3-Hydroxybutanoyl-[acyl-carrier-protein] hydro-lyase (EC 2.3.1.85, 2.3.1.86, 4.2.1.58), no gene assigned.
- Succinyl-CoA + tetrahydrodipicolinate + H2O (cpd00001_c0_c) <-> CoA + N-Succinyl-L-2-amino-6-oxopimelate in the cytoplasm. Succinyl-CoA:2,3,4,5-tetrahydropyridine-2,6-dicarboxylate (EC 2.3.1.117), no gene assigned.
- dTDPglucose <-> dTDP-4-oxo-6-deoxy-D-glucose + H2O (cpd00001_c0_c) in the cytoplasm. dTDPglucose 4,6-hydro-lyase (EC 4.2.1.46), no gene assigned.
- Undecaprenyl-diphospho-N-acetylmuramoyl-L-alanyl-D-glutamyl-meso-2-6-diaminopimeloyl-D-alanyl-D-alanine + UDP-N-acetylglucosamine <-> Undecaprenyl-diphospho-N-acetylmuramoyl--N-acetylglucosamine-L-ala-D-glu-meso-2-6-diaminopimeloyl-D-ala-D-ala + UDP in the cytoplasm. UDP-N-acetylglucosamine-N-acetylmuramyl-(pentapeptide)pyrophosphoryl-undecaprenol N-acetylglucosamine transferase (EC 2.4.1.227), no gene assigned.
- Undecaprenyl-diphospho-N-acetylmuramoyl--N-acetylglucosamine-L-ala-D-glu-meso-2-6-diaminopimeloyl-D-ala-D-ala <-> Peptidoglycan polymer (n subunits) + Bactoprenyl diphosphate + D-Alanine in the cytoplasm. Peptidoglycan subunit synthesis, no gene assigned.
- L-Alanine <-> D-Alanine in the cytoplasm. L-Alanine racemase (EC 5.1.1.1), no gene assigned.
- Nicotinate ribonucleotide + ATP -> PPi (cpd00012_c0_c) + Deamido-NAD in the cytoplasm. ATP:nicotinamide-nucleotide adenylyltransferase (EC 2.7.7.1, 2.7.7.18), no gene assigned.
- N-5-phosphoribosyl-anthranilate <-> 1-(2-Carboxyphenylamino)-1-deoxy-D-ribulose 5-phosphate in the cytoplasm. biosintesis trp, no gene assigned.
- D-Glucosamine1-phosphate <-> D-Glucosamine phosphate in the cytoplasm. D-Glucosamine 1-phosphate 1,6-phosphomutase (EC 5.4.2.10), no gene assigned.
- L-Aspartate + IMP + GTP -> 2 H+ (cpd00067_c0_c) + GDP + Adenylosuccinate + Phosphate (cpd00009_c0_c) in the cytoplasm. IMP:L-aspartate ligase (GDP-forming) (EC 6.3.4.4), no gene assigned.
- Adenylosuccinate <-> AMP + Fumarate in the cytoplasm. N6-(1,2-Dicarboxyethyl)AMP AMP-lyase (EC 4.3.2.2), no gene assigned.
- L-Malate <-> Fumarate + H2O (cpd00001_c0_c) in the cytoplasm. (S)-Malate hydro-lyase (EC 4.2.1.2), no gene assigned.
- FAD + Succinate <-> FADH2 + Fumarate in the cytoplasm. Succinate:(acceptor) oxidoreductase (EC 1.3.99.1), no gene assigned.
- Fumarate + 2-Demethylmenaquinol 8 <-> 2-Demethylmenaquinone 8 + Succinate in the cytoplasm. fumarate reductase (EC 1.3.99.1), no gene assigned.
- N-Succinyl-L-2,6-diaminopimelate + H2O (cpd00001_c0_c) <-> LL-2,6-Diaminopimelate + Succinate in the cytoplasm. N-Succinyl-LL-2,6-diaminoheptanedioate amidohydrolase (EC 3.5.1.18), no gene assigned.
- LL-2,6-Diaminopimelate <-> meso-2,6-Diaminopimelate in the cytoplasm. LL-2,6-Diaminoheptanedioate 2-epimerase (EC 5.1.1.7), no gene assigned.
- SAICAR <-> Fumarate + AICAR in the cytoplasm. 1-(5'-Phosphoribosyl)-5-amino-4-(N-succinocarboxamide)-imidazole (EC 4.3.2.2), no gene assigned.
- L-Aspartate + Carbamoylphosphate -> H+ (cpd00067_c0_c) + N-Carbamoyl-L-aspartate in the cytoplasm. biosintesis pirimidina, no gene assigned.
- 4-Imidazolone-5-propanoate <-> Urocanate + H2O (cpd00001_c0_c) in the cytoplasm. 4,5-Dihydro-4-oxo-5-imidazolepropanoate hydro-lyase (EC 4.2.1.49), no gene assigned.
- NADP + 5-10-Methylenetetrahydrofolate <-> 5-10-Methenyltetrahydrofolate + NADPH in the cytoplasm. 5,10-methylenetetrahydrofolate:NADP+ oxidoreductase (EC 1.5.1.5), no gene assigned.
- dUMP + 5-10-Methylenetetrahydrofolate <-> Dihydrofolate + dTMP in the cytoplasm. 5,10-Methylenetetrahydrofolate:dUMP C-methyltransferase (EC 2.1.1.45), no gene assigned.
- Lipid X + UDP-2,3-bis(3-hydroxytetradecanoyl)glucosamine <-> Lipid A disaccharide + UDP in the cytoplasm. UDP-2,3-bis(3-hydroxytetradecanoyl)-beta-D-glucosamine:2,3-bis-(3- (EC 2.4.1.182), no gene assigned.
- Lipid A disaccharide + ATP -> ADP (cpd00008_c0_c) + Lipid IV(A) in the cytoplasm. ATP:2,3,2',3'-tetrakis(3-hydroxytetradecanoyl)-D-glucosaminyl-beta- (EC 2.7.1.130), no gene assigned.
- CMP-KDO + Lipid IV(A) <-> CMP + KDO-lipid IV(A) in the cytoplasm. 3-deoxy-D-manno-octulosonic acid transferase (EC 2.4.99.12), no gene assigned.
- CMP-KDO + KDO-lipid IV(A) <-> CMP + kdo2-lipid iva in the cytoplasm. 3-deoxy-D-manno-octulosonic acid transferase (EC 2.4.99.13), no gene assigned.
- Dodecanoyl-ACP + kdo2-lipid iva -> ACP + Lauroyl-KDO2-lipid IV(A) in the cytoplasm. Endotoxin Synthesis (lauroyl transferase) (EC 2.3.1.-, 2.3.1.241), no gene assigned.
- Myristoyl-ACP + Lauroyl-KDO2-lipid IV(A) -> ACP + kdo2-lipid a in the cytoplasm. Endotoxin Synthesis (myristoyl transferase) (EC 2.3.1.-), no gene assigned.
- ADP-L-glycero-D-manno-heptose + kdo2-lipid a <-> heptosyl-kdo2-lipidA + ADP (cpd00008_c0_c) in the cytoplasm. heptosyltransferase I (LPS core synthesis) (EC 2.4.-.-), no gene assigned.
- ADP-L-glycero-D-manno-heptose + heptosyl-kdo2-lipidA <-> ADP (cpd00008_c0_c) + heptosyl-heptosyl-kdo2-lipidA in the cytoplasm. heptosyltransferase II (LPS core synthesis) (EC 2.-.-.-), no gene assigned.
- heptosyl-heptosyl-kdo2-lipidA + ATP <-> phospho-heptosyl-heptosyl-kdo2-lipidA + ADP (cpd00008_c0_c) in the cytoplasm. LPS heptose kinase I (LPS core synthesis), no gene assigned.
- ADP-L-glycero-D-manno-heptose + phospho-heptosyl-heptosyl-kdo2-lipidA <-> heptosyl-phospho-heptosyl-heptosyl-kdo2-lipidA + ADP (cpd00008_c0_c) in the cytoplasm. heptosyltransferase III (LPS core synthesis), no gene assigned.
- CO2 (cpd00011_c0_c) -> CO2 in the cytoplasm. CO2 transport via diffusion, no gene assigned.
- 2-Phospho-D-glycerate <-> 3-Phosphoglycerate in the cytoplasm. 2-Phospho-D-glycerate 2,3-phosphomutase (EC 5.4.2.1, 5.4.2.11, 5.4.2.12), no gene assigned.
- Undecaprenylphosphate + UDP-N-acetylmuramoyl-L-alanyl-D-glutamyl-6-carboxy-L-lysyl-D-alanyl- D-alanine <-> Undecaprenyl-diphospho-N-acetylmuramoyl-L-alanyl-D-glutamyl-meso-2-6-diaminopimeloyl-D-alanyl-D-alanine + UMP in the cytoplasm. UDPMurAc(oyl-L-Ala-D-gamma-Glu-L-Lys-D-Ala-D-Ala):undecaprenyl- (EC 2.7.8.13), no gene assigned.
- (S)-3-Hydroxybutyryl-CoA <-> (R)-3-Hydroxybutanoyl-CoA in the cytoplasm. (S)-3-Hydroxybutanoyl-CoA 3-epimerase (EC 5.1.2.3), no gene assigned.
- Citrate <-> Isocitrate in the cytoplasm. citrate hydro-lyase (EC 4.2.1.3), no gene assigned.
- Isocitrate <-> cis-Aconitate + H2O (cpd00001_c0_c) in the cytoplasm. isocitrate hydro-lyase (EC 4.2.1.3), no gene assigned.
- Citrate <-> cis-Aconitate + H2O (cpd00001_c0_c) in the cytoplasm. citrate hydro-lyase (EC 4.2.1.3, 4.2.1.4), no gene assigned.
- 6-hydroxymethyl dihydropterin + ATP <-> AMP + 2-Amino-4-hydroxy-6-hydroxymethyl-7-8-dihydropteridinediphosphate in the cytoplasm. ATP:2-amino-4-hydroxy-6-hydroxymethyl-7,8-dihydropteridine (EC 2.7.6.3), no gene assigned.
- Mevalonic acid + ATP <-> ADP (cpd00008_c0_c) + 5-phosphomevalonate in the cytoplasm. ATP:(R)-mevalonate 5-phosphotransferase (EC 2.7.1.36), no gene assigned.
- 5-phosphomevalonate + ATP <-> ADP (cpd00008_c0_c) + 5-diphosphomevalonate in the cytoplasm. ATP:(R)-5-phosphomevalonate phosphotransferase (EC 2.7.4.2), no gene assigned.
- Mg (cpd00254_c0_c) <-> Mg in the cytoplasm. magnesium transport in/out via permease (no H+) (EC 1.A.35.-.-), no gene assigned.
- FADH2 + Ubiquinone-8 <-> Ubiquinol-8 + FAD in the cytoplasm. succinate dehyrdogenase, no gene assigned.
- dCMP + ATP <-> ADP (cpd00008_c0_c) + dCDP in the cytoplasm. ATP:CMP phosphotransferase (EC 2.7.4.14, 2.7.4.25), no gene assigned.
- L-Glutamate + H+ -> H+ (cpd00067_c0_c) + L-Glutamate (cpd00023_c0_c) in the cytoplasm. GLUt2, no gene assigned.
- NAD + TTP <-> NADP + dTDP in the cytoplasm. NAD kinase (dTTP) (EC 2.7.1.23), no gene assigned.
- kdo-phospho-heptosyl-phospho-heptosyl-heptosyl-kdo2-lipidA + dTDP-rhamnose <-> dTDP + inner core oligosaccharide lipid A in the cytoplasm. rhamnosyltransferase I (LPS core biosynthesis), no gene assigned.
- Sedoheptulose7-phosphate + ATP <-> ADP (cpd00008_c0_c) + Sedoheptulose 1,7-bisphosphate in the cytoplasm. ATP:Sedoheptulose 7-phosphate 1-phosphotransferase (EC 2.7.1.11), no gene assigned.
- CMP-KDO + phospho-heptosyl-phospho-heptosyl-heptosyl-kdo2-lipidA <-> kdo-phospho-heptosyl-phospho-heptosyl-heptosyl-kdo2-lipidA + CMP in the cytoplasm. 3-deoxy-D-manno-octulosonic acid transferase III (LPS core biosynthesis), no gene assigned.
- L-Proline -> L-Proline (cpd00129_c0_c) in the cytoplasm. EX_pro_L_e, no gene assigned.
- L-Proline (cpd00129_c0_c) + FAD <-> FADH2 + 1-Pyrroline-5-carboxylate in the cytoplasm. Proline dehydrogenase (EC 1.5.99.8), no gene assigned.
- H2O (cpd00001_c0_c) + L-Arginine (cpd00051_c0_c) -> Ornithine + Urea (cpd00073_c0_c) in the cytoplasm. degradaci???n arginina, no gene assigned.
- Urea <-> Urea (cpd00073_c0_c) in the cytoplasm. Urea transport via facilitate diffusion, no gene assigned.
- Ornithine -> NH3 (cpd00013_c0_c) + L-Proline (cpd00129_c0_c) in the cytoplasm. sintesis de prolina, no gene assigned.
- O2 <-> O2 (cpd00007_c0_c) in the cytoplasm. O2 transport via diffusion, no gene assigned.
- Sedoheptulose7-phosphate <-> D-Glycero-D-manno-heptose7-phosphate in the cytoplasm. sedoheptulose 7-phosphate isomerase (EC 5.3.1.28), no gene assigned.
- ADP-D-glycero-D-manno-heptose <-> ADP-L-glycero-D-manno-heptose in the cytoplasm. ADP-D-glycero-D-manno-heptose 6-epimerase (EC 5.1.3.20), no gene assigned.
- H2O <-> H2O (cpd00001_c0_c) in the cytoplasm. H2Ot5, no gene assigned.
- SHCHC -> H2O (cpd00001_c0_c) + Succinylbenzoate in the cytoplasm. O-succinylbenzoate-CoA synthase (EC 4.2.1.113), no gene assigned.
- K+ <-> K+ (cpd00205_c0_c) in the cytoplasm. Potassium uptake (EC 1.A.1.-.-), no gene assigned.
- Galactose + H+ -> H+ (cpd00067_c0_c) + Galactose (cpd00108_c0_c) in the cytoplasm. D-galactose transport in via proton symport, no gene assigned.
- Galactose (cpd00108_c0_c) + ATP <-> ADP (cpd00008_c0_c) + D-Galactose 1-phosphate in the cytoplasm. ATP:D-galactose 1-phosphotransferase (EC 2.7.1.6), no gene assigned.
- Glucose-1-phosphate <-> D-glucose-6-phosphate in the cytoplasm. glicolisis, no gene assigned.
- D-glucose-6-phosphate <-> beta-D-Glucose 6-phosphate in the cytoplasm. alpha-D-Glucose 6-phosphate ketol-isomerase (EC 5.1.3.15, 5.3.1.9), no gene assigned.
- (R)-3-Hydroxyoctanoyl-[acyl-carrier protein] <-> H2O (cpd00001_c0_c) + (2E)-Octenoyl-[acp] in the cytoplasm. (3R)-3-Hydroxybutanoyl-[acyl-carrier-protein] hydro-lyase (EC 2.3.1.85, 2.3.1.86, 4.2.1.58), no gene assigned.
- 5-Amino-6--5-phosphoribitylaminouracil + H2O (cpd00001_c0_c) -> H+ (cpd00067_c0_c) + 4--1-D-Ribitylamino-5-aminouracil in the cytoplasm. riboflavin metabolismo, no gene assigned.
- Cytidine + ITP <-> CMP + IDP in the cytoplasm. ITP:cytidine 5'-phosphotransferase (EC 2.7.1.48), no gene assigned.
- IDP + ATP <-> ADP (cpd00008_c0_c) + ITP in the cytoplasm. ATP:nucleoside-diphosphate phosphatransferase (EC 2.7.4.6), no gene assigned.
- 2 6-7-Dimethyl-8--1-D-ribityllumazine -> Riboflavin (cpd00220_c0_c) + 4--1-D-Ribitylamino-5-aminouracil in the cytoplasm. riboflavin metabolismo, no gene assigned.